Pathway figure: Bile acid and oxysterol synthesis in the liver and other tissues
Paper: Up to date on cholesterol 7 alpha-hydroxylase (CYP7A1) in bile acid synthesis. John Y.L. Chiang, et al. Liver Res. ;4(2):47-63. PMC8291349, F1
Possible Homo sapiens genes, matched automatically to the figure's text: GCA, CYP7A1, CYP8B1, CYP27A1, CYP3A4, BAAT, CYP39A1, CYP7B1, CYP46A1
Possible Mus musculus genes, matched automatically to the figure's text: Gca, Cyp7a1, Cyp8b1, Cyp27a1, Baat, Cyp39a1, Cyp7b1, Cyp46a1

Caption: The liver is the only organ that expresses all the enzymes required for bile acid synthesis in the classic bile acid synthesis pathway. The alternative pathways exist in macrophages, adrenal and brain. The classic pathway of bile acid synthesis from cholesterol is catalyzed by cholesterol 7 alpha-hydroxylase (CYP7A1). 7α-hydroxycholesterol is then converted to 7α-hydroxy-4-cholesten-3-one (C4), which is the common precursor for cholic acid (CA) and chenodeoxycholic acid (CDCA) synthesis. C4 is 12α-hydroxylated by sterol 12α-hydroxylase (CYP8B1), producing CA. Without CYP8B1, C4 is converted to CDCA. Mitochondrial sterol 27-hydroxylase (CYP27A1) catalyzes steroid side-chain oxidation to form 3α, 7α, 12α-trihydroxycholestanic acid (THCA) and 3α, 7α-dihydroxycholestanic acid (DHCA). THCA and DHCA are activated by bile acid-CoA synthase (BACS, also known as long-chain acyl-CoA synthase, SLC27A5) for peroxisomal β-oxidation reactions to cleave a propionyl-CoA to form cholyl-CoA and chenodeoxycholyl-CoA, which are conjugated to the amino acids glycine (G) or taurine (T) by bile acid-CoA: amino acid N-acyltransferase (BAAT) to form T/GCA and T/GCDCA, respectively. The alternative bile acid synthesis pathway is initiated by CYP27A1, which converts cholesterol to 25(R)-26-hydroxycholesterol (27-hydroxycholesterol) in the liver. Oxysterol 7α-hydroxylase (CYP7B1) catalyzes 7α-hydroxylation of 27-hydroxycholesterol. In the liver, CYP3A4 catalyzes 25-hydroxylation of cholesterol to 25-hydroxycholesterol, followed by hydroxylation by CYP7B1. CYP27A1 and CYP7B1 are also expressed in macrophages for oxysterol metabolism and in adrenal glands for steroid hormone synthesis. In the brain, cholesterol 24-hydroxylase (CYP46A1) hydroxylates cholesterol to 24-hydroxycholesterol, an abundant sterol in the brain, which can be transported to hepatocytes and 7α-hydroxylated by 24-hydroxysterol 7α-hydroxylase (CYP39A1) for bile acid synthesis.
